Organism: Homo sapiens
Assembly: Heterodimer

Components:
BACH1 (Transcription regulator protein BACH1, UniProt O14867), 1 copy
MAFB (Transcription factor MafB, UniProt Q9Y5Q3), 1 copy

hu.MAP: huMAP3_04435.1
Evidence: physical interaction evidence used in manual assertion (ECO:0000353); intact:EBI-26590432
References: PMID 23661758, PMID 28186491, PMID 33897412, PMID 33809182

Complex: bZIP transcription factor complex, BACH1-MAFB
Complex Portal accession: CPX-2497

Transcription factor complex which binds to a specific DNA consensus sequence to regulate transcription. The DNA recognition sequence depends on the composition of the bZIP dimer with the complex either binding to the preferred region of one of the partners or to a novel bZIP cognate site. Acts as a transcriptional repressor binding to the MARE (Maf recognition element) site in gene promoters, thus repressing the expression of NFE2L2 (Q16236) target genes which play a key role in the response to oxidative stress. Represses the transcription of heme oxygenase 1 (P09601) under low heme conditions. When free heme levels rise, activated NFE2L2 partners with MAF proteins to enable transactivation of HMOX1. Heme binds to BACH1 and heme-bound BACH1 undergoes nuclear export and ubiquitin-dependent degradation.

Properties: Dimerization is mediated by the basic leucine-zipper (bZIP) 60-80 amino acid domain, consisting of a highly conserved DNA binding basic region and a more diversified leucine zipper dimerization region. The latter domain adopts an alpha helical structure where leucine, or leucine-like, side chains line up on the same side of the helix and interact with the alpha helix of the leucine zipper of the other family member to enable dimer formation. DNA binding specificity appears to be linked to low-affinity binding sites which guide transcription factors to their cognate target sites.

Gene Ontology: nucleus (GO:0005634); RNA polymerase II transcription regulator complex (GO:0090575); negative regulation of transcription by RNA polymerase II (GO:0000122); RNA polymerase II transcription regulatory region sequence-specific DNA binding (GO:0000977); DNA-binding transcription repressor activity, RNA polymerase II-specific (GO:0001227)